Category: Synaptogyrin
Organism: Homo sapiens
Source: UniProt family, family

Members (5):
A8MWL6, SYNGR1, SYNGR2, SYNGR3, SYNGR4